Pathway figure: Unique Chemistry, Intake, and Metabolism of Polyamines in the Central Nervous System (CNS) and Its Body
Paper: Unique Chemistry, Intake, and Metabolism of Polyamines in the Central Nervous System (CNS) and Its Body. Julian Rieck, et al. Biomolecules. 2022 Apr;12(4):501. PMC9025450, F2

Caption: Schematic representation of polyamine biosynthesis. The most important biosynthetic pathway begins with the action of arginase on arginine, forming ornithine, and its subsequent decarboxylation provides putrescine (PUT). PUT may also be obtained from arginine via decarboxylation to agmatine and subsequent action of agmatinase (left column). In addition, ornithine may be obtained from arginine and glycine via arginine-glycine-amidinotransferase. Glutamate and proline provide additional sources (middle columns). The additional carbon chains of spermidine and spermine are derived from methionine (right column).
